Organism: Talaromyces islandicus WF-38-12
Core enzymes: HR-PKS, HR-PKS

Genes, in cluster order
- ilaPKS1 (PISL3812_09789; CRG92723.1; 2630 aa, -): polyketide synthase IlaPKS1
- ilaR1 (PISL3812_09788; CRG92722.1; 427 aa, +): methyltransferase IlaR1
- ilaR2 (PISL3812_09787; CRG92721.1; 468 aa, +): acetyltransferase IlaR2
- ilaR4 (PISL3812_09786; CRG92720.1; 671 aa, -): transcription factor IlaR4
- ilaR6 (PISL3812_09785; CRG92719.1; 528 aa, +): cytochrome P450 monooxygenase IlaR6
- ilaR5 (PISL3812_09784; CRG92718.1; 515 aa, -): FAD-linked oxidoreductase IlaR5
- ilaR6 (PISL3812_09783; CRG92717.1; 581 aa, +): cytochrome P450 monooxygenase IlaR6
- ilaR7 (PISL3812_09782; CRG92716.1; 273 aa, -): short-chain dehydrogenase/reductase IlaR7
- ilaPKS2 (PISL3812_09781; CRG92715.1; 2972 aa, +): polyketide synthase IlaPKS2

References: PMID 37886844, doi:10.1039/d3cc04758j

The cluster makes Talaromyces islandicus genome assembly PIS, scaffold WF-38-12_scaffold00015, whole genome shotgun sequence (FunBGCs FBGC00679).